glyoxylate/succinic semialdehyde reductase
KEGG ortholog K18121
Symbol: GLYR
EC: 1.1.1.79, 1.1.1.-

Reactions catalysed
  Glycolate + NADP+ <=> Glyoxylate + NADPH + H+ (R00465)
  D-Glycerate + NADP+ <=> Hydroxypyruvate + NADPH + H+ (R01392)
  4-Hydroxybutanoic acid + NADP+ <=> Succinate semialdehyde + H+ + NADPH (R09281)

Pathways
  Glyoxylate and dicarboxylate metabolism (map00630)
  Butanoate metabolism (map00650)
  Metabolic pathways (map01100)
  Biosynthesis of secondary metabolites (map01110)
  Microbial metabolism in diverse environments (map01120)
  Carbon metabolism (map01200)

Functional classification
  Enzymes > 1. Oxidoreductases > 1.1  Acting on the CH-OH group of donors > 1.1.1  With NAD+ or NADP+ as acceptor > 1.1.1.79  glyoxylate reductase (NADP+)

Genes in model organisms
  Arabidopsis thaliana (thale cress): GLYR2, GLYR1
  Oryza sativa japonica (Japanese rice): 4326312, 4329690

References
  Breitkreuz KE et al. A novel gamma-hydroxybutyrate dehydrogenase: identification and expression of an Arabidopsis cDNA and potential role under oxygen deficiency. J Biol Chem 278:41552-6 (2003) doi:10.1074/jbc.M305717200
  Ching SL et al. Glyoxylate reductase isoform 1 is localized in the cytosol and not peroxisomes in plant cells. J Integr Plant Biol 54:152-68 (2012) doi:10.1111/j.1744-7909.2012.01103.x
  Simpson JP et al. Identification and characterization of a plastid-localized Arabidopsis glyoxylate reductase isoform: comparison with a cytosolic isoform and implications for cellular redox homeostasis and aldehyde detoxification. J Exp Bot 59:2545-54 (2008) doi:10.1093/jxb/ern123
